NAD Biosynthesis (SMP0000849, PW000829)

Organism: Escherichia coli
Category: Metabolite Pathway / Metabolic

Summary
Nicotinamide adenine dinucleotide (NAD) can be biosynthesized from L-aspartic acid. This amino acid reacts with oxygen through an L-aspartate oxidase resulting in a hydrogen ion, hydrogen peroxide and an iminoaspartic acid. The latter compound interacts with dihydroxyacetone phosphate through a quinolinate synthase A, resulting in a phosphate, water, and a quinolic acid. Quinolic acid interacts with phosphoribosyl pyrophosphate and hydrogen ion through a quinolinate phosphoribosyltransferase resulting in pyrophosphate, carbon dioxide and nicotinate beta-D-ribonucleotide. The latter is adenylated through an ATP driven nicotinate-mononucleotide adenylyltransferase releasing a pyrophosphate and resulting in a nicotinic acid adenine dinucleotide. Nicotinic acid adenine dinucleotide is processed through an NAD synthetase, NH3-dependent in two different manners. In the first case, Nicotinic acid adenine dinucleotide interacts with ATP, L-glutamine and water through the enzyme and results in hydrogen ion, AMP, pyrophosphate, L-glutamic acid and NAD. In the second case, Nicotinic acid adenine dinucleotide interacts with ATP and ammonium through the enzyme resulting in a pyrophosphate, AMP, hydrogen ion and NAD. NAD then proceeds to regulate its own pathway by repressing L-aspartate oxidase. As a general rule, most prokaryotes utilize the aspartate de novo pathway, in which the nicotinate moiety of NAD is synthesized from aspartate , while in eukaryotes, the de novo pathway starts with tryptophan.

Proteins
Nicotinate-nucleotide pyrophosphorylase [carboxylating] (nadC, P30011); NH(3)-dependent NAD(+) synthetase (nadE, P18843); Nicotinate-nucleotide adenylyltransferase (nadD, P0A752); L-aspartate oxidase (nadB, P10902); Quinolinate synthase A (nadA, P11458)

Metabolites
Adenosine monophosphate; Adenosine triphosphate; Ammonium; Carbon dioxide; Dihydroxyacetone phosphate; Hydrogen Ion; Hydrogen peroxide; Iminoaspartic acid; L-Aspartic acid; L-Glutamic acid; L-Glutamine; NAD; Nicotinic acid adenine dinucleotide; Oxygen; Phosphate; Phosphoribosyl pyrophosphate; Pyrophosphate; Quinolinic acid; Water; nicotinate β-D-ribonucleotide

Reactions and transport
1. L-Aspartic acid + Oxygen => Hydrogen Ion + Hydrogen peroxide + Iminoaspartic acid; enzyme: L-aspartate oxidase (nadB); in Cytosol
2. Dihydroxyacetone phosphate + Iminoaspartic acid => Phosphate + Quinolinic acid + 2 Water; enzyme: quinolinate synthase (nadA); EC 2.5.1.72; in Cytosol
3. Hydrogen Ion + Phosphoribosyl pyrophosphate + Quinolinic acid => nicotinate β-D-ribonucleotide + Pyrophosphate + Carbon dioxide; enzyme: quinolinate phosphoribosyltransferase (nadC); EC 2.4.2.19; in Cytosol
4. nicotinate β-D-ribonucleotide + Adenosine triphosphate + Hydrogen Ion => Pyrophosphate + Nicotinic acid adenine dinucleotide; enzyme: Nicotinate-nucleotide adenylyltransferase (nadD); EC 2.7.7.18; in Cytosol
5. Adenosine triphosphate + Nicotinic acid adenine dinucleotide + Ammonium => NAD + Adenosine monophosphate + Hydrogen Ion + Pyrophosphate; enzyme: NAD synthetase, NH3-dependent (nadE); EC 6.3.1.5; in Cytosol
6. Water + Nicotinic acid adenine dinucleotide + Adenosine triphosphate + L-Glutamine => Hydrogen Ion + Adenosine monophosphate + L-Glutamic acid + NAD + Pyrophosphate; enzyme: NAD synthetase, NH3-dependent (nadE); EC 6.3.1.5; in Cytoplasm

Linked pathways
Aspartate Metabolism (SMP0000809) via L-Aspartic acid

References
PMID 14013029, PMID 11153263, PMID 4321550, PMID 13731310, PMID 12062417, PMID 12504674, PMID 4351074, PMID 2841129, PMID 2187483, PMID 10425677, PMID 8905232, PMID 9278503, PMID 7959070, PMID 8561507, PMID 8202364, PMID 16738553, PMID 3025172, PMID 9097039, PMID 12218018